ITGA9-ITGB1-VEGFC complex
Homo sapiens, CORUM

Alpha9-beta1 directly binds to VEGF-C and -D and contributes to lymphangiogenesis.

Synonyms: integrin complex
Functions: cell adhesion; cell migration; cell differentiation
Purification: affinity chromatography technology
Reference: PMID 15590642

Subunits (3):
- ITGA9 (integrin subunit alpha 9): Integrin alpha-9
- ITGB1 (integrin subunit beta 1): Integrin beta-1
- VEGFC (vascular endothelial growth factor C): Vascular endothelial growth factor C
